# ispd, isoprenoid synthase domain containing (Danio rerio)

Lipid-related gene in the LIPID MAPS Proteome Database (LMP012273). Gene ID 798716. UniProt A0JPF9.

Synonyms: sb:eu371; zgc:154151
Alternate names: isoprenoid synthase domain-containing protein; notch1-induced protein; 2-C-methyl-D-erythritol 4-phosphate cytidylyltransferase-like protein
EC Number: 2.7.7.-
Disruption Phenotype: Hydrocephalus and incomplete brain folding by 48 hours post fertilization (h.p.f.), as well as significantly reduced eye size reminiscent of microphthalmia in patients suffering of muscular dystrophy-dystroglycanopathy congenital with brain and eye anomalies in human. {ECO:0000269 PubMed:22522421}.
Function: Required for protein O-linked mannosylation. Probably acts as a nucleotidyltransferase involved in synthesis of a nucleotide sugar. Required for dystroglycan O-mannosylation. {ECO:0000269 PubMed:22522421}.
Pathway: Protein modification; protein glycosylation.
Similarity: Belongs to the IspD family. {ECO:0000305}.
GO function: nucleotidyltransferase activity (IEA)
GO process: brain morphogenesis (IMP); isoprenoid biosynthetic process (IEA); muscle fiber development (IMP); protein O-linked mannosylation (IMP); regulation of protein glycosylation (IMP)
Domains: 2-C-methyl-D-erythritol 4-phosphate cytidylyltransferase; 4-diphosphocytidyl-2C-methyl-D-erythritol synthase, conserved site; Nucleotide-diphospho-sugar transferases; Thioredoxin-like fold